L-methionine biosynthesis via salvage pathway in Bacillus cereus (strain ATCC 10987 / NRS 248)

Class: Amino-acid biosynthesis

Sub-pathway: S-methyl-5-thio-alpha-D-ribose 1-phosphate from S-methyl-5'-thioadenosine (hydrolase route)
Step 1 of 2: 5'-methylthioadenosine/S-adenosylhomocysteine nucleosidase, gene mtnN (BCE_4456), UniProt Q730G0, EC 3.2.2.9
  S-adenosyl-L-homocysteine + H2O = S-(5-deoxy-D-ribos-5-yl)-L-homocysteine + adenine [RHEA:17805]
  S-methyl-5'-thioadenosine + H2O = 5-(methylsulfanyl)-D-ribose + adenine [RHEA:13617]
  5'-deoxyadenosine + H2O => 5-deoxy-D-ribose + adenine [RHEA:29859]
  Evidence for the pathway: by sequence model
Step 2 of 2: Methylthioribose kinase, gene mtnK (BCE_4099), UniProt Q731R6, EC 2.7.1.100
  5-(methylsulfanyl)-D-ribose + ATP = 5-(methylsulfanyl)-alpha-D-ribose 1-phosphate + ADP + H(+) [RHEA:22312]
  Evidence for the pathway: by sequence model

Sub-pathway: L-methionine from S-methyl-5-thio-alpha-D-ribose 1-phosphate
Step 1 of 6: Methylthioribose-1-phosphate isomerase, gene mtnA (BCE_4098), UniProt Q731R7, EC 5.3.1.23
  5-(methylsulfanyl)-alpha-D-ribose 1-phosphate = 5-(methylsulfanyl)-D-ribulose 1-phosphate [RHEA:19989]
  Function: Catalyzes the interconversion of methylthioribose-1-phosphate (MTR-1-P) into methylthioribulose-1-phosphate (MTRu-1-P).
  Evidence for the pathway: by sequence model
Step 2 of 6: Methylthioribulose-1-phosphate dehydratase, gene mtnB (BCE_4105), UniProt Q731R0, EC 4.2.1.109
  5-(methylsulfanyl)-D-ribulose 1-phosphate = 5-methylsulfanyl-2,3-dioxopentyl phosphate + H2O [RHEA:15549]
  Cofactors: Zn(2+)
  Evidence for the pathway: by sequence model
Step 3 of 6: 2,3-diketo-5-methylthiopentyl-1-phosphate enolase, gene mtnW (BCE_4103), UniProt Q731R2, EC 5.3.2.5
  5-methylsulfanyl-2,3-dioxopentyl phosphate = 2-hydroxy-5-methylsulfanyl-3-oxopent-1-enyl phosphate [RHEA:18769]
  Cofactors: Mg(2+)
  Function: Catalyzes the enolization of 2,3-diketo-5-methylthiopentyl-1-phosphate (DK-MTP-1-P) into 2-hydroxy-3-keto-5-methylthiopentenyl-1-phosphate (HK-MTPenyl-1-P).
  Evidence for the pathway: by sequence model
Step 4 of 6: 2-hydroxy-3-keto-5-methylthiopentenyl-1-phosphate phosphatase, gene mtnX (BCE_4104), UniProt Q731R1, EC 3.1.3.87
  2-hydroxy-5-methylsulfanyl-3-oxopent-1-enyl phosphate + H2O = 1,2-dihydroxy-5-(methylsulfanyl)pent-1-en-3-one + phosphate [RHEA:14481]
  Function: Dephosphorylates 2-hydroxy-3-keto-5-methylthiopentenyl-1-phosphate (HK-MTPenyl-1-P) yielding 1,2-dihydroxy-3-keto-5-methylthiopentene (DHK-MTPene).
  Evidence for the pathway: by sequence model
Step 5 of 6: Acireductone dioxygenase, gene mtnD (BCE_4106), UniProt Q731Q9, EC 1.13.11.54, 1.13.11.53
  1,2-dihydroxy-5-(methylsulfanyl)pent-1-en-3-one + O2 = 3-(methylsulfanyl)propanoate + CO + formate + 2 H(+) [RHEA:14161]
  1,2-dihydroxy-5-(methylsulfanyl)pent-1-en-3-one + O2 = 4-methylsulfanyl-2-oxobutanoate + formate + 2 H(+) [RHEA:24504]
  Cofactors: Fe(2+), Ni(2+)
  Evidence for the pathway: by sequence model
